Ribosome quality control complex
Organism: Saccharomyces cerevisiae S288C
Complex Portal accession: CPX-3265
Also called: RQC complex; Ribosome-bound quality control complex

A 60S-ribosomal subunit-associated complex involved in ubiquitin proteasome mediated degradation of polypeptides whose translation is stalled on the ribosome. The abnormal stalled ribosome is recognized and ubiquitinated at one or more specific residues by the E3 ubiquitin ligase HEL2 (Q05580) . Ribosome ubiquitination induces subunit dissociation by the RQT complex (CPX-6643). Dissociation of the 40S subunits allows binding of 60S ribosome-nascent chains to RQC2, which recruits the LTN1 E3 ubiquitin ligase. LTN1 ubiquitinates the nascent polypeptide chains, targeting them for degradation. RQC2 attaches C-terminal alanyl/threonyl sequences to stalled polypeptides. The ATPase CDC48 and cofactors UFD1 and NPL4 unfold ubiquitinated polypeptides, then extracts the peptidyl-tRNA from the 60S, thereby recruiting it to the 26S proteasome for degradation.

Gene Ontology: rescue of stalled ribosome (GO:0072344); RQC complex (GO:1990112); ubiquitin protein ligase activity (GO:0061630); ribosome-associated ubiquitin-dependent protein catabolic process (GO:1990116)

Components:
1. CDC48 (AAA family ATPase involved in ubiquitin-mediated protein degradation CDC48, UniProt P25694), 6 copies
2. NPL4 (Nuclear protein localization protein 4, UniProt P33755), 1 copy
3. UFD1 (Ubiquitin fusion degradation protein 1, UniProt P53044), 1 copy
4. RKR1 (E3 ubiquitin-protein ligase listerin, UniProt Q04781)
5. RQC1 (Ribosome quality control complex subunit 1, UniProt Q05468)
6. RQC2 (Ribosome quality control complex subunit 2, UniProt Q12532)

EC: 2.3.2.27
Evidence: biological system reconstruction evidence based on inference from background scientific knowledge used in manual assertion (ECO:0005547)
References: PMID 24167726, PMID 23479442, PMID 23479637, PMID 23178123, PMID 20835226, PMID 24535822, PMID 35452614, PMID 31950154